Pathway figure: mTOR signaling pathway
Paper: mTOR Pathway and mTOR Inhibitors in Head and Neck Cancer. Wei Gao, et al. ISRN Otolaryngol. 2012;2012:953089. PMC3671705, Figure 2

Caption: mTOR signaling pathway. PI3K: phosphatidylinositol-3-kinase; mTOR: mammalian target of rapamycin; mTORC1: mTOR complex 1; mTORC2: mTOR complex 2; Raptor: regulatory-associated protein of mTOR; Rictor: rapamycin-insensitive companion of mTOR; mSIN1: mammalian stress-activated protein kinase interacting protein; eIF4E: eukaryotic initiation factor 4E; 4EBP1: eIF4E -binding protein 1; S6K1: S6 kinase 1; PKCα: protein kinase Cα; SGK1: glucocorticoid-induced protein kinase 1.
